Cinoxacin Drug Metabolism (SMP0130807, PW132475)

Organism: Homo sapiens
Category: Metabolite Pathway / Metabolic

Description:
Cinoxacin is a drug that is not metabolized by the human body as determined by current research and biotransformer analysis. Cinoxacin passes through the liver and is then excreted from the body mainly through the kidney.

Proteins:
Solute carrier organic anion transporter family member 1B1 (SLCO1B1, Q9Y6L6)

Compounds and other labels in the diagram:
Cinoxacin; Liver

References:
PMID 29126136, PMID 10358072, PMID 10601278, PMID 10644574